MNXR155864: C100aPHA demand

Reaction: C100 Medium chain length aliphatic Polyhydroxyalkanote [side 1] = C100 Medium chain length aliphatic Polyhydroxyalkanote [side 2]
Mass and charge balanced. Transport between compartments.
Compounds:
- C100 Medium chain length aliphatic Polyhydroxyalkanote (MNXM1092034; biggM:C100aPHA)

The same reaction in each source database:
- BiGG DM_C100aPHA_c (C100aPHA demand): C100 Medium chain length aliphatic Polyhydroxyalkanote [model boundary] = C100 Medium chain length aliphatic Polyhydroxyalkanote [cytosol]
